Pathway: L-leucine biosynthesis
Organism: Buchnera aphidicola subsp. Uroleucon rudbeckiae

Class: Amino-acid biosynthesis

Sub-pathway: L-leucine from 3-methyl-2-oxobutanoate
Step 2 of 4: 3-isopropylmalate dehydratase large subunit, gene leuC, UniProt Q9EVE0, EC 4.2.1.33
  (2R,3S)-3-isopropylmalate = (2S)-2-isopropylmalate [RHEA:32287]
  Cofactors: [4Fe-4S] cluster
  Evidence for the pathway: by sequence model
Step 3 of 4: 3-isopropylmalate dehydrogenase, gene leuB, UniProt Q9EVE1, EC 1.1.1.85
  (2R,3S)-3-isopropylmalate + NAD(+) = 4-methyl-2-oxopentanoate + CO2 + NADH [RHEA:32271]
  Cofactors: Mg(2+), Mn(2+)
  Location: Cytoplasm
  Function: Catalyzes the oxidation of 3-carboxy-2-hydroxy-4-methylpentanoate (3-isopropylmalate) to 3-carboxy-4-methyl-2-oxopentanoate. The product decarboxylates to 4-methyl-2 oxopentanoate.
  Evidence for the pathway: by sequence model
